Rex regulon
Streptococcus gordonii str. Challis substr. CH1, RegPrecise 3

Biological process: Energy metabolism
Effector: NADH
Regulator family: Rex
Regulator locus tag: SGO_1228
Regulog: Rex - Streptococcaceae
Regulator type: Transcription factor
Regulation mode: repressor
Size: 9 genes in 9 operons
Method: comparative genomics reconstruction; positions are relative to the first gene's start codon

Regulated operons:
Operon gap
  Site: ATTTGAAAGAATGAACAA at -158 (score 4)
  gap (SGO_0207): NAD-dependent glyceraldehyde-3-phosphate dehydrogenase (EC 1.2.1.12)
Operon adhB1
  Site: TTGTGATATAATTAACAT at -52 (score 5.2)
  adhB1 (SGO_0565): Alcohol dehydrogenase (EC 1.1.1.1), Zn-dependent
Operon tpi
  Site: TTGATAAAAACTTAGCAA at -89 (score 4.5)
  tpi (SGO_0762): Triosephosphate isomerase (EC 5.3.1.1)
Operon pgk
  Site: TTGTGATATAATTATCAT at -46 (score 4.7)
  pgk (SGO_0209): Phosphoglycerate kinase (EC 2.7.2.3)
Operon forT
  Site: ATGATATATTGGTCATAA at -40 (score 3.8)
  forT (SGO_1137): Formate/nitrite family of transporters
Operon ldh
  Site: TTCTAAAAACGTTTACAT at -118 (score 3.8)
  ldh (SGO_1232): L-lactate dehydrogenase (EC 1.1.1.27)
Operon fba
  Site: AAGTGATAAAATAAACAA at -61 (score 4.6)
  fba (SGO_1745): Fructose-bisphosphate aldolase class II (EC 4.1.2.13)
Operon adhE
  Sites: TTGAAATATATTTCACAA at -140 (score 5.1); TTGTGAAAAAATTAACAA at -51 (score 5.8)
  adhE (SGO_0113): Alcohol dehydrogenase (EC 1.1.1.1), Fe-dependent; Acetaldehyde dehydrogenase (EC 1.2.1.10)
Operon rex
  Site: TAGTTGATTTTTTCACAA at -54 (score 4.7)
  rex (SGO_1228): Redox-sensitive transcriptional regulator Rex, Rex family
